Curated chemical-gene interactions, Comparative Toxicogenomics Database
Organism: Channa punctata

The compound results in increased secretion of protein:
- CP (PMID 12835505)

Interactions in context:
- [Cadmium Chloride co-treated with the compound co-treated with ferrous chloride co-treated with nickel chloride] results in decreased activity of CAT protein (PMID 18586230)

Compound: cupric chloride (MeSH C029892)
